OR families (Olfactory Receptors families)
Signalling relations curated in SPIKE. Organism: Homo sapiens.

- Family with members: Olfactory receptors-F4, Olfactory receptors-F5, Olfactory receptors-F6, Olfactory receptors-F14, Olfactory receptors-F3, Olfactory receptors-F1, Olfactory receptors-F12, Olfactory receptors-F11, Olfactory receptors-F2, Olfactory receptors-F13, Olfactory receptors-F56, Olfactory receptors-F8, Olfactory receptors-F7, Olfactory receptors-F52, Olfactory receptors-F10, Olfactory receptors-F51, Olfactory receptors-F9